Relations of Homo sapiens TKTL1 in HumanCyc, through Pathway Commons
These relations were computed from reaction records, so a cited paper may support only one of the underlying steps.

TKTL1 catalyses a step that follows the step catalysed by NUDT5 [PMID 27257257]; PGM2 [PMID 17804405]; XYLB.
TKTL1 catalyses a step that precedes the step catalysed by ALDOA [PMID 2649152]; ALDOB [PMID 2469152]; ALDOC [PMID 4982047]; GAPDH [PMID 3170585]; GAPDHS [PMID 21269272]; GFPT1 [PMID 11842094]; GFPT2; GNPDA1; GNPDA2; GPI [PMID 819039]; MPI; PFKFB1 [PMID 12379646]; PFKFB2 [PMID 11069105]; PFKFB3 [PMID 17499765]; PFKFB4 [PMID 8830046]; PFKL [PMID 22923583]; PFKM [PMID 4241008]; PFKP [PMID 4241008]; TPI1 [PMID 999838].